ADGRB1: pathway-derived functional interactions
Reactome functional interaction network. Organism: Homo sapiens.

- ADGRB1 is acted on by [catalysis] TP53, TP63, TP73.